Relations of Homo sapiens VENTX in Comparative Toxicogenomics Database, through Pathway Commons
This database curates links between chemicals and genes. Its gene-to-gene pairs are inferred by rule, often only because both genes are linked to the same chemical, so the cited papers may not show a direct effect.

VENTX has its expression controlled by NOG [PMID 27188386].
VENTX is affected by all-trans-retinoic acid [PMID 33167477]; amosite asbestos [PMID 29626692]; belinostat [PMID 26272509, 27188386]; benzene [PMID 19162166]; benzo[a]pyrene [PMID 27901495]; benzo[e]pyrene [PMID 30157460]; bis(2-ethylhexyl) phthalate [PMID 31163220]; crocidolite asbestos [PMID 29626692]; dorsomorphin [PMID 27188386]; entinostat [PMID 26272509, 27188386]; folic acid [PMID 21867686]; methapyrilene [PMID 30157460]; nickel atom [PMID 24768652, 25583101]; ozone [PMID 35430440]; panobinostat [PMID 26272509, 27188386]; valproic acid [PMID 25979313, 28001369, 29154799].